The glyoxylate cycle as proposed by Kornberg and Krebs 50 years ago
Synthesis of C5-dicarboxylic acids from C2-units involving crotonyl-CoA carboxylase/reductase: The ethylmalonyl-CoA pathway. Tobias J. Erb, et al. Proc Natl Acad Sci U S A. 2007 Jun 19;104(25):10631-10636. PMC1965564, F1

The glyoxylate cycle as proposed by Kornberg and Krebs 50 years ago. The citric acid cycle is modified to bypass the two decarboxylation steps by the action of its two key enzymes isocitrate lyase and malate synthase. This allows the net synthesis of malate from two molecules of acetyl-CoA.
